Pathway figure: Omics joint analysis diagram
Paper: Study on the Freezing Protection Effect of Melatonin on Lactobacillus plantarum FQR. Yuting Feng, et al. Foods. 2026 Jun;15(11). PMC13256162, F19

Caption: Omics joint analysis diagram. Pink ellipses represent differential metabolites, white ellipses denote non-differential metabolites involved in the pathways, yellow rectangles indicate metabolic pathway names, and green/blue boxes represent key enzyme genes that catalyze reactions. Arrows indicate metabolic relationships or reaction directions between metabolites and pathways
